Ortholog: pilus assembly protein CpaB
KEGG ortholog K02279
Symbol: cpaB, rcpC

## Pathways
Two-component system (map02020)

## Functional classification
KEGG Orthology (KO) > Brite Hierarchies > Protein families: signaling and cellular processes > Secretion system
KEGG Orthology (KO) > Brite Hierarchies > Protein families: signaling and cellular processes > Bacterial motility proteins
Secretion system > Type II secretion system > Tight adherence (Tad) export apparatus
Bacterial motility proteins > Pilus system > Pilus assembly proteins

## Genes in model organisms
Pseudomonas aeruginosa PAO1: rcpC

## Cross-references
COG: COG3745
TC: 3.A.7.18 9.A.47.1

## References
Skerker JM and Shapiro L. Identification and cell cycle control of a novel pilus system in Caulobacter crescentus. EMBO J 19:3223-34 (2000) doi:10.1093/emboj/19.13.3223
